A drug group

## Class
- Cardiovascular agent

This drug group is Hydrazinophthalazine derivative.
KEGG drug group DG02046

## Members
- Dihydralazine
- D07170  Dihydralazine (INN)
- D07830  Dihydralazine sulfate
- Hydralazine
- D08044  Hydralazine (INN)
- D01302  Hydralazine hydrochloride (JP18/USP)  <JP/US>
- D04458  Hydralazine polistirex (USAN)
- Endralazine
- D08254  Endralazine (INN)
- D03994  Endralazine mesylate (USAN)
- D01804  Cadralazine (JP18/INN)
- Todralazine
- D08613  Todralazine (BAN)
- D01951  Todralazine hydrochloride
- D05034  Todralazine hydrochloride hydrate (JP18)
- D01997  Budralazine (JAN/INN)

## Comment
- ATC code: C02DB
